# hsa-miR-613
Type: microRNA
Organism: Homo sapiens
Identifier: URS000075B7E4_9606

Targets:
hsa-miR-613 (microRNA) represses the expression of FZD7 by post transcriptional regulation. PMID 26703210